Reactions recorded in ECMDB (Escherichia coli K-12 MG1655)

Estrone 3-sulfate + Water <=> Sulfate + Estrone (R03980)
Digalactosylceramide + Water <=> Galactosylceramide + D-Galactose (R04019)
N-Methylputrescine + Oxygen + Hydrogen ion <=> 1-Methylpyrrolinium + Hydrogen peroxide + Ammonia (R04027)
2-Succinylbenzoate + Water <=> (1R,6R)-6-Hydroxy-2-succinylcyclohexa-2,4-diene-1-carboxylate (R04031)
PS(16:0/16:0) + Water <=> 2-Acyl-sn-glycero-3-phosphoserine + Fatty acid (R04034)
Phosphoribosyl-ATP + Water <=> Phosphoribosyl-AMP + Pyrophosphate (R04035)
L-Glutamyl-tRNA(Glu) + NADPH + Hydrogen ion + tRNA(Glu) <=> (S)-4-Amino-5-oxopentanoate + tRNA(Glu) + NADP + L-Glutamyl-tRNA(Glu) (R04109)
Protein N(pi)-phospho-L-histidine + D-Maltose <=> Protein histidine + Maltose 6'-phosphate (R04111)
N-Acetylmuramoyl-Ala + Water <=> N-Acetyl-D-muramoate + L-Alanine (R04112)
S-Aminomethyldihydrolipoylprotein + Tetrahydrofolic acid <=> Dihydrolipoylprotein + 5,10-Methylene-THF + Ammonia (R04125)
3-Hydroxyisovaleryl-CoA <=> 3-Methylcrotonyl-CoA + Water (R04137)
Adenosine triphosphate + 5-Phosphoribosylamine + Glycine <=> ADP + Phosphate + Glycineamideribotide (R04144)
Phosphoserine + alpha-Ketoglutarate <=> Phosphohydroxypyruvic acid + L-Glutamate (R04173)
(S)-b-aminoisobutyric acid + alpha-Ketoglutarate <=> (S)-Methylmalonic acid semialdehyde + L-Glutamate (R04188)
N2-Succinyl-L-arginine + 2 Water <=> N2-Succinyl-L-ornithine + Carbon dioxide + 2 Ammonia (R04189)
Tetrahydrodipicolinate + NAD <=> 2,3-Dihydrodipicolinic acid + NADH + Hydrogen ion (R04198)
Tetrahydrodipicolinate + NADP <=> 2,3-Dihydrodipicolinic acid + NADPH + Hydrogen ion (R04199)
2-Methyl-3-hydroxybutyryl-CoA + NAD <=> 2-Methylacetoacetyl-CoA + NADH + Hydrogen ion (R04203)
2-Methyl-3-hydroxybutyryl-CoA <=> Tiglyl-CoA + Water (R04204)
Adenosine triphosphate + Uridine 5'-monophosphate <=> ADP + Uridine 5'-diphosphate (R00158; PMID 22102590, 21988831)
Adenosine triphosphate + Phosphoribosylformylglycineamidine <=> ADP + Phosphate + 5-Aminoimidazole ribonucleotide (R04208)
Methacrylyl-CoA + Water <=> (S)-3-Hydroxyisobutyryl-CoA (R04224)
Adenosine triphosphate + D-4'-Phosphopantothenate + L-Cysteine <=> Adenosine monophosphate + Pyrophosphate + 4-Phosphopantothenoylcysteine (R04230)
Cytidine triphosphate + D-4'-Phosphopantothenate + L-Cysteine <=> Cytidine monophosphate + Pyrophosphate + 4-Phosphopantothenoylcysteine (R04231)
Dihydroneopterin triphosphate <=> Dyspropterin + Triphosphate (R04286)
Quinolinic acid + 2 Water + Phosphate <=> Iminoaspartic acid + Dihydroxyacetone phosphate (R04292)
Dopamine + Water + Oxygen <=> 3,4-Dihydroxyphenylacetaldehyde + Ammonia + Hydrogen peroxide (R04300)
N10-Formyl-THF + Glycineamideribotide <=> Tetrahydrofolic acid + 5'-Phosphoribosyl-N-formylglycineamide (R04325)
Glycineamideribotide + 5,10-Methenyltetrahydrofolate + Water <=> 5'-Phosphoribosyl-N-formylglycineamide + Tetrahydrofolic acid (R04326)
Acetyl-[acyl-carrier protein] + Malonyl-[acyl-carrier protein] <=> Acetoacetyl-[acp] + Carbon dioxide + Acyl-carrier protein (R04355)
3-(2,3-Dihydroxyphenyl)propionic acid + Oxygen <=> 2-Hydroxy-6-ketononadienedicarboxylate (R04376)
AICAR + Pyrophosphate <=> 5-Amino-4-imidazolecarboxyamide + Phosphoribosyl pyrophosphate (R04378)
5-Dehydro-4-deoxy-D-glucuronate <=> (4S)-4,6-Dihydroxy-2,5-dioxohexanoate (R04383; PMID 22102590)
Adenosine triphosphate + Holo-[carboxylase] + Hydrogen carbonate <=> ADP + Phosphate + Carboxybiotin-carboxyl-carrier protein (R04385)
Acetyl-CoA + Carboxybiotin-carboxyl-carrier protein <=> Malonyl-CoA + Holo-[carboxylase] (R04386)
Adenosine triphosphate + D-Pantothenoyl-L-cysteine <=> ADP + 4-Phosphopantothenoylcysteine (R04391)
Protein N(pi)-phospho-L-histidine + Salicin <=> Protein histidine + Salicin 6-phosphate (R04394)
5-Methyltetrahydropteroyltri-L-glutamic acid + L-Homocysteine <=> Tetrahydropteroyltri-L-glutamic acid + L-Methionine (R04405)
Methylcitric acid <=> Cis-2-Methylaconitate + Water (R04424)
Methylisocitric acid <=> Cis-2-Methylaconitate + Water (R04425)
3-Isopropylmalate + NAD <=> 2-Isopropyl-3-oxosuccinate + NADH + Hydrogen ion (R04426)
(3R)-3-Hydroxybutanoyl-[acyl-carrier protein] <=> But-2-enoyl-[acyl-carrier protein] + Water (R04428)
Butyryl-[acp] + NAD <=> But-2-enoyl-[acyl-carrier protein] + NADH + Hydrogen ion (R04429)
(R)-2,3-Dihydroxy-isovalerate + NADP <=> 3-Hydroxy-3-methyl-2-oxobutanoic acid + NADPH + Hydrogen ion (R04440)
(R)-2,3-Dihydroxy-isovalerate <=> alpha-Ketoisovaleric acid + Water (R04441)
Pyrroline hydroxycarboxylic acid + NAD + 2 Water <=> L-erythro-4-Hydroxyglutamate + NADH + Hydrogen ion (R04444)
Pyrroline hydroxycarboxylic acid + NADP + 2 Water <=> L-erythro-4-Hydroxyglutamate + NADPH + Hydrogen ion (R04445)
Adenosine triphosphate + 5-(2-Hydroxyethyl)-4-methylthiazole <=> ADP + 4-Methyl-5-(2-phosphoethyl)-thiazole (R04448)
5-Amino-6-ribitylamino uracil + 3,4-Dihydroxy-2-butanone-4-P <=> 6,7-Dimethyl-8-(1-D-ribityl)lumazine + 2 Water + Phosphate (R04457)
Adenosine triphosphate + 5'-Phosphoribosyl-N-formylglycineamide + L-Glutamine + Water <=> ADP + Phosphate + Phosphoribosylformylglycineamidine + L-Glutamate (R04463)
Digalactosyl-diacylglycerol + Water <=> 1,2-Diacyl-3-beta-D-galactosyl-sn-glycerol + D-Galactose (R04470)
Adenosine triphosphate + 4-Amino-2-methyl-5-phosphomethylpyrimidine <=> ADP + 2-Methyl-4-amino-5-hydroxymethylpyrimidine diphosphate (R04509)
Undecaprenyl-diphospho-N-acetylmuramoyl-(N-acetylglucosamine)-L-alanyl-D-glutamyl-meso-2,6-diaminopimeloyl-D-alanyl-D-alanine + [GlcNAc-(1->4)-Mur2Ac(oyl-L-Ala-g-D-Glu-A2pm-D-Ala-D-Ala)]n-diphosphoundecaprenol <=> di-trans,poly-cis-Undecaprenyl diphosphate + [GlcNAc-(1->4)-Mur2Ac(oyl-L-Ala-g-D-Glu-A2pm-D-Ala-D-Ala)]n-diphosphoundecaprenol (R04519)
(3R)-3-Hydroxybutanoyl-[acyl-carrier protein] + NADP <=> Acetoacetyl-[acp] + NADPH + Hydrogen ion (R04533)
(3R)-3-Hydroxydecanoyl-[acyl-carrier protein] + NADP <=> 3-Oxodecanoyl-[acp] + NADPH (R04534)
(3R)-3-Hydroxydecanoyl-[acyl-carrier protein] <=> trans-Dec-2-enoyl-[acp] + Water (R04535)
(3R)-3-Hydroxyoctanoyl-[acyl-carrier protein] + NADP <=> 3-Oxooctanoyl-[acp] + NADPH + Hydrogen ion (R04536)
(3R)-3-Hydroxyoctanoyl-[acyl-carrier protein] <=> trans-Oct-2-enoyl-[acp] + Water (R04537)
(3R)-3-Hydroxypalmitoyl-[acyl-carrier protein] + NADP <=> 3-Oxohexadecanoyl-[acp] + NADPH + Hydrogen ion (R04543)
(3R)-3-Hydroxypalmitoyl-[acyl-carrier protein] <=> trans-Hexadec-2-enoyl-[acp] + Water (R04544)